Data on one enzyme class from the literature (BRENDA) (part 9 of 9)
Reaction: R2-beta-D-mannuronic acid-R1 = R2-OH + 4-deoxy-alpha-L-erythro-hex-4-enopyranuronosyl-R1

Chen, P.; Zhu, Y.; Men, Y.; Zeng, Y.; Sun, Y. Purification and characterization of a novel alginate lyase from the marine bacterium Bacillus sp. Alg07 (2018), Mar. Drugs, 16, 86.
Organisms: Bacillus weihaiensis
Substrates and products: no activity with pectin, hyaluronan, chitin, or agar; poly(alpha-(1->4)-L-guluronic acid) -> disaccharides + trisaccharides + tetrasaccharides (10.5% activity compared to sodium alginate); poly(beta-(1->4)-D-mannuronic acid) -> disaccharides + trisaccharides + tetrasaccharides (87.2% activity compared to sodium alginate); sodium alginate -> disaccharides + trisaccharides + tetrasaccharides (100% activity)
Metals and ions: Ca2+ (about 215% activity at 2 mM); Co2+ (about 110% activity at 2 mM); Mg2+ (about 300% activity at 2 mM); Mn2+ (about 120% activity at 2 mM)
Activators (+): NaCl (the optimal NaCl concentration for enzyme activity is 200 mM, and no activity is detected in the absence of NaCl)
Inhibitors (-): Al3+ (about 5% residual activity at 2 mM); Ba2+ (about 55% residual activity at 2 mM); Cu2+ (about 20% residual activity at 2 mM); EDTA (about 60% residual activity at 2 mM); Fe2+ (about 10% residual activity at 2 mM); Fe3+ (about 3% residual activity at 2 mM)
kcat: 474.6 s-1 for poly(beta-(1->4)-D-mannuronic acid) (at pH 7.5 and 40°C); 911.7 s-1 for sodium alginate (at pH 7.5 and 40°C)
Subunits: x * 60000, SDS-PAGE
pH optimum: 7.5
pH range: 6-8.5 (the enzyme shows more than 50% activity at pH 6.0-8.5)
Temperature optimum: 40 °C
Temperature range: 25-45 °C (the enzyme shows more than 70% activity at 25-45°C)
pH stability: 5-10 (the enzyme presents the highest stability (more than 80% activity) for an extended period over a pH range of 5.0-10.0)
Thermal stability: 40-50 °C (the enzyme activity negligibly changes after 24 h of incubation at 40°C. The half-life of the enzyme is approximately 3 h under 45°C and 0.75 h under 50°C)
Purification: Source 15Q column chromatography

Enzyme: EC 4.2.2.3: mannuronate-specific alginate lyase.
Chen 2018, Names used: AlgA; polyM-specific alginate lyase